RHEA:80475: 2-hydroxylamino-4,6-dinitrotoluene + UDP-alpha-D-glucose = 2-hydroxylamino-4,6-dinitrotoluene-3C-beta-D-glucoside + UDP + H(+)

Left side:
- 2-hydroxylamino-4,6-dinitrotoluene: CHEBI:19644; formula C7H7N3O5, charge 0; SMILES Cc1c(NO)cc([N+](=O)[O-])cc1[N+](=O)[O-]
- UDP-alpha-D-glucose [UDP-α-D-glucose(2−)]: CHEBI:58885; formula C15H22N2O17P2, charge -2; SMILES O=c1ccn([C@@H]2O[C@H](COP(=O)([O-])OP(=O)([O-])O[C@H]3O[C@H](CO)[C@@H](O)[C@H](O)[C@H]3O)[C@@H](O)[C@H]2O)c(=O)[nH]1
Right side:
- 2-hydroxylamino-4,6-dinitrotoluene-3C-beta-D-glucoside [2-hydroxylamino-4,6-dinitrotoluene-3C-β-D-glucoside]: CHEBI:231525; formula C13H17N3O10, charge 0; SMILES Cc1c([N+](=O)[O-])cc([N+](=O)[O-])c([C@@H]2O[C@H](CO)[C@@H](O)[C@H](O)[C@H]2O)c1NO
- UDP [UDP(3−)]: CHEBI:58223; formula C9H11N2O12P2, charge -3; SMILES O=c1ccn([C@@H]2O[C@H](COP(=O)([O-])OP(=O)([O-])[O-])[C@@H](O)[C@H]2O)c(=O)[nH]1
- H(+) [hydron]: CHEBI:15378; formula H, charge 1; SMILES [H+]
Reaction SMILES (left to right): CC1=C([N+](=O)[O-])C=C([N+](=O)[O-])C=C1NO.O=C1C=CN([C@@H]2O[C@H](COP(=O)([O-])OP(=O)([O-])O[C@H]3O[C@H](CO)[C@@H](O)[C@H](O)[C@H]3O)[C@@H](O)[C@H]2O)C(=O)N1>>CC1=C([N+](=O)[O-])C=C([N+](=O)[O-])C([C@@H]2O[C@H](CO)[C@@H](O)[C@H](O)[C@H]2O)=C1NO.O=C1C=CN([C@@H]2O[C@H](COP(=O)([O-])OP(=O)([O-])[O-])[C@@H](O)[C@H]2O)C(=O)N1.[H+]
Status: approved, chemically balanced.
Cross-references: MetaCyc RXN-9752

Literature: PMID:18702669
